A biochemical reaction

## Equation
2-Iminopropanoate + H2O <=> Pyruvate + Ammonia

## Compounds
* H2O (C00001, H2O)
* Ammonia (C00014, NH3)
* Pyruvate (C00022, C3H4O3)
* 2-Iminopropanoate (C20904, C3H5NO2)

## Substrate-product pairs
* Pyruvate / 2-Iminopropanoate (RC03354)

This reaction is 2-iminopropanoate aminohydrolase.
KEGG reaction R11099

## Enzymes
* 2-iminobutanoate/2-iminopropanoate deaminase (EC 3.5.99.10)
* tryptophanase (EC 4.1.99.1)
* tyrosine phenol-lyase (EC 4.1.99.2)
* L-serine ammonia-lyase (EC 4.3.1.17)
* mimosinase (EC 4.3.3.8)

## Orthologs
* 2-iminobutanoate/2-iminopropanoate deaminase (ridA, tdcF, K09022): human RIDA; Arabidopsis AT3G20390; E. coli tdcF, ridA

## Comment
* spontaneous
* following after R11100
* This reaction is accelerated by enzyme ec 3.5.99.10.

## Cross-references
* RHEA: 40674
